gamma-linolenate biosynthesis
Source: HumanCyc, through Pathway Commons. Organism: Homo sapiens.
Pathway Commons derived these pairs by rule from the database's reactions. Any PMIDs belong to those reactions, and may not test the pair.

Relations between its molecules:
Each of ACSBG1, ACSBG2, ACSM3, ACSM4, ACSM5, ACSM6, SLC27A2 catalyses a step that precedes the step catalysed by FADS2 [PMID 9867867].
ACSL1 catalyses a step that precedes the step catalysed by FADS2 [PMID 1346092, 7061494, 8386433, 9867867, 10548543, 11988075 and 6 more].
linoleate is consumed under control of ACSBG1, ACSBG2, ACSM3, ACSM4, ACSM5, ACSM6; ACSL1 [PMID 9784915, 10479480, 10548543, 10675551, 11707336, 15292367]; SLC27A2 [PMID 9784915, 10479480, 10675551, 11707336].
coenzyme A(4-) is consumed under control of ACSBG1 [PMID 10954726, 12975357, 16371355]; ACSBG2 [PMID 10954726, 12975357, 16371355, 16868315, 17762044]; ACSL1 [PMID 1531127, 7061494, 9784915, 10479480, 10548543, 10675551 and 8 more]; ACSM3, ACSM6; ACSM4, ACSM5 [PMID 3705620, 5862532, 10434065, 12616642]; SLC27A2 [PMID 9784915, 10198260, 10479480, 10675551, 10749848, 11060359 and 10 more].
linoleoyl-CoA(4-) is consumed under control of FADS2 [PMID 9867867].
linoleate is used to produce adenosine 5'-monophosphate(2-), linoleoyl-CoA(4-).
coenzyme A(4-) is used to produce adenosine 5'-monophosphate(2-) [PMID 3705620, 5862532, 7061490, 7061494, 10198260, 10434065 and 28 more]; linoleoyl-CoA(4-).
linoleoyl-CoA(4-) is used to produce gamma-linolenoyl-CoA(4-).
Each of ACSBG1, ACSBG2 controls production of adenosine 5'-monophosphate(2-) [PMID 10954726, 12975357, 16371355]; linoleoyl-CoA(4-).
ACSL1 controls production of adenosine 5'-monophosphate(2-) [PMID 7061494, 10548543, 17379924, 17681178, 18024425, 20480548]; linoleoyl-CoA(4-) [PMID 10548543].
Each of ACSM3, ACSM6 controls production of adenosine 5'-monophosphate(2-) [PMID 7907320, 11470804, 11772874, 17278971, 18192838]; linoleoyl-CoA(4-).
Each of ACSM4, ACSM5 controls production of adenosine 5'-monophosphate(2-) [PMID 3705620, 5862532, 10434065, 12616642]; linoleoyl-CoA(4-).
FADS2 controls production of gamma-linolenoyl-CoA(4-) [PMID 9867867].
SLC27A2 controls production of adenosine 5'-monophosphate(2-) [PMID 10198260, 10479480, 10749848, 11980911, 21683154, 27892461]; linoleoyl-CoA(4-).
linoleate reacts with coenzyme A(4-) [PMID 8584017, 9784915, 10479480, 10675551, 11707336, 15292367].

Genes (9): ACSBG1, ACSBG2, ACSL1, ACSM3, ACSM4, ACSM5, ACSM6, FADS2, SLC27A2
Small molecules (5): adenosine 5'-monophosphate(2-); coenzyme A(4-); gamma-linolenoyl-CoA(4-); linoleate; linoleoyl-CoA(4-)